Subunit: MOSPD2
Organism: Homo sapiens

Complexes listed under this subunit:
STARD3 x2, MOSPD2 x2 [PDB; PDB:6tqu]
MOSPD2 x6, OSBPL1A x5 [PDB; PDB:6tqs]